Roles of NRF2 in cancer metabolism
Roles of CNC Transcription Factors NRF1 and NRF2 in Cancer. Hiroki Sekine, et al. Cancers (Basel). 2021 Feb;13(3):541. PMC7867063, F2

Roles of NRF2 in cancer metabolism. NRF2 enhances the cancer metabolic pathway through the gene expression involving the pentose phosphate pathway, purine nucleotide synthesis, glutaminolysis, and glutathione synthesis. Green boxes exhibit NRF2-target genes with antioxidant response element (ARE) sequence. Red arrows show metabolic pathways activated by NRF2. R5P, Ribose 5-phosphate; G6P, Glucose-6-phosphate; F6P, Fructose 6-phosphate.

Possible Homo sapiens genes, matched automatically to the figure's text: PGD, G6PD, PPAT, TALDO1, TKT, MTHFD2, ME1, GCLM, GCLC
